mono-(2-ethylhexyl)phthalate
Ursus maritimus, Comparative Toxicogenomics Database, MeSH C016599

Interactions in context:
- mono-(2-ethylhexyl)phthalate promotes the reaction [[1-Methyl-3-isobutylxanthine co-treated with INS protein co-treated with Dexamethasone] results in increased expression of FABP4 mRNA] (PMID 27602593)
- mono-(2-ethylhexyl)phthalate promotes the reaction [[1-Methyl-3-isobutylxanthine co-treated with INS protein co-treated with Dexamethasone] results in increased expression of PPARG mRNA] (PMID 27602593)

Effects on cell and tissue processes:
- mono-(2-ethylhexyl)phthalate promotes the reaction [[1-Methyl-3-isobutylxanthine co-treated with INS protein co-treated with Dexamethasone] results in increased positive regulation of sequestering of triglyceride], in Adipocytes, Cells, Cultured (PMID 27602593)
